In situ delivery of biobutyrate by probiotic Escherichia coli for cancer therapy
In situ delivery of biobutyrate by probiotic Escherichia coli for cancer therapy. Chung-Jen Chiang, et al. Sci Rep. 2021;11:18172. PMC8438071, F1

Schematic illustration of the metabolic pathway leading to biobutyrate from glucose. The strategy of metabolic engineering was applied to rewire EcN metabolism for the synthesis of biobutyrate. Pathways of enhancement and of new construction were indicated by solid lines (blue) while pathways of blockage were marked with “X” (dotted lines). The genetic construction resulted in the bacterial vector including EcN-BUT (top) and EcN-ato (bottom). After the fermentation, the bacterial production of acetate (mM) or biobutyrate (mM) was indicted in the Figure. Acetate is produced during the biosynthesis of Arg from 2-KG and of Cys from 3-PG in EcN-BUT. The genes involves in the metabolic pathway: aceEF pyruvate dehydrogenase complex, adhE aldehyde-alcohol dehydrogenase, atoDA acetoacetyl-CoA transferase, pta phosphate acetyltransferase, poxB pyruvate oxidase, phaA β-ketothiolase, hbd 3-hydroxybutyryl-CoA dehydrogenase, crt crotonase, ter trans-enoyl-CoA reductase. Arg argine, Cys cysteine, 2-KG 2-ketoglutarate, PEP phosphoenolpyruvate, 3-PG 3-phosphoglycerate, Pry pyruvate.
